ROS detoxification in Acetobacter fabarum
Subsystem of Ankrah2021 - Genome scale metabolic model of Drosophila gut microbe Acetobacter fabarum (BioModels MODEL2002040002), a genome-scale metabolic model of Acetobacter fabarum. It holds 2 reactions and 1 gene.

reaction | equation | compartment | EC | gene rule | PMID
PRDX: Peroxidase (multiple substrates) | Hydrogen peroxide + Methanol ⇌ Formaldehyde + 2 H2O | cytoplasm | 1.11.1.6 | HK20_12475 | -
CAT: Catalase | 2 Hydrogen peroxide → 2 H2O + O2 | cytoplasm | 1.11.1.6 | HK20_12475 | - Closed in the default model.